Equation: an aromatic L-alpha-amino acid + glyoxylate = an aromatic oxo-acid + glycine
Left side:
- an aromatic L-alpha-amino acid [aromatic L-α-amino acid zwitterion]: CHEBI:84824; formula C2H4NO2R, charge 0; SMILES *[C@H]([NH3+])C(=O)[O-]
- glyoxylate: CHEBI:36655; formula C2HO3, charge -1; SMILES O=CC(=O)[O-]
Right side:
- an aromatic oxo-acid [aromatic 2-oxo monocarboxylic acid anion]: CHEBI:73309; formula C2O3R, charge -1; SMILES *C(=O)C(=O)[O-]
- glycine [glycine zwitterion]: CHEBI:57305; formula C2H5NO2, charge 0; SMILES [NH3+]CC(=O)[O-]
Reaction SMILES (left to right): *[C@H]([NH3+])C(=O)[O-].[H]C(=O)C(=O)[O-]>>*C(=O)C(=O)[O-].[NH3+]CC(=O)[O-]
Status: approved, chemically balanced.
Specific form of: an L-alpha-amino acid + glyoxylate = a 2-oxocarboxylate + glycine (RHEA:81619)
General form of 3 reaction(s):
- L-tyrosine + glyoxylate = 3-(4-hydroxyphenyl)pyruvate + glycine (RHEA:69116)
- glyoxylate + L-phenylalanine = 3-phenylpyruvate + glycine (RHEA:69120)
- L-tryptophan + glyoxylate = indole-3-pyruvate + glycine (RHEA:69124)

Literature: PMID:25837, PMID:38593075

Enzyme classification: EC 2.6.1.60, aromatic-amino-acid--glyoxylate transaminase
Gene Ontology function: GO:0047313 aromatic-amino-acid:glyoxylate transaminase activity
Cross-references: MetaCyc 2.6.1.60-RXN; KEGG R03121
Rhea entry RHEA:10900.
